Pathway figure: CASP-Model Sepsis Triggers Systemic Innate Immune Responses Revealed by the Systems-Level Signaling Pathways
Paper: CASP-Model Sepsis Triggers Systemic Innate Immune Responses Revealed by the Systems-Level Signaling Pathways. Hannan Ai, et al. Front Immunol. 2022;13:907646. PMC9238352, F7
Possible Homo sapiens genes, matched automatically to the figure's text: IFNG, EGFR, CD4, LCK, TIRAP, PTEN, TRAF6, LAT, ZAP70, BATF, JUN
Possible Mus musculus genes, matched automatically to the figure's text: Ifng, Egfr, Cd4, Lck, Tcra, Tirap, Tol1, Pten, Traf6, Lat, Zap70, Batf, Jun, ras, tor, ap

Caption: Comparison on the rendered PD-L1 expression and PD-1 checkpoint pathway in cancer (mmu05235). (A) GSE24327_A; (B) GSE24327_B; (C) GSE24327_C.
